Protein: Nr1h3 (nuclear receptor subfamily 1, group H, member 3)
Species: Mus musculus
Database: PhosphoSitePlus regulatory sites
Protein type: DNA-binding; Motility/polarity/chemotaxis; Nuclear receptor
UniProt: Q9Z0Y9

Modified sites with a known effect (6):
- K22 sumoylation: DSATELWkTEPQDAG | function: protein degradation; ubiquitination | note: Sumoylation of LXR-alpha is necessary for polyubiquitylation and interaction with pSTAT1 and PIAS1 for degradation induced by IFN-gamma. May inhibit cholesterol effux mediated by ABCG1 from macrophages. | PMID 33125792
- S195 phosphorylation: TSVSPRVsSPPQVLP | function: molecular association, regulation; activity, inhibited | process: cell growth, induced; apoptosis, induced; transcription, altered; transcription, inhibited; signaling pathway regulation | protein binding: SRC-1 (disrupted); N-CoR1 (induced); RXRA (disrupted) | note: regulates inflammatory signaling; DNA Binding Activity of LXR/ RXR heterodimer was decreased. | PMID 17296605; 33772096
- S196 phosphorylation: SVSPRVSsPPQVLPQ | function: molecular association, regulation; activity, inhibited | process: chromatin organization, altered; cell growth, inhibited; transcription, altered; transcription, inhibited; signaling pathway regulation | protein binding: SRC-1 (disrupted); N-CoR1 (induced); RXRA (disrupted) | other binding: DNA (disrupted) | PMID 17296605; 29950315; 30673619
- T290 phosphorylation: DQIALLKtSAIEVML | domain Hormone_recep | function: molecular association, regulation; activity, inhibited | process: transcription, inhibited; signaling pathway regulation | protein binding: SRC-1 (disrupted); N-CoR1 (induced); RXRA (disrupted) | note: DNA Binding Activity of LXR/ RXR heterodimer was decreased. | PMID 17296605
- S291 phosphorylation: QIALLKTsAIEVMLL | domain Hormone_recep | function: molecular association, regulation; activity, inhibited | process: transcription, inhibited; signaling pathway regulation | protein binding: SRC-1 (disrupted); N-CoR1 (induced); RXRA (disrupted) | note: DNA Binding Activity of LXR/ RXR heterodimer was decreased. | PMID 17296605
- K326 sumoylation: YNREDFAkAGLQVEF | domain Hormone_recep | function: protein degradation; ubiquitination | note: Sumoylation of LXR-alpha is necessary for polyubiquitylation and interaction with pSTAT1 and PIAS1 for degradation induced by IFN-gamma. May inhibit cholesterol effux mediated by ABCG1 from macrophages. | PMID 33125792
